Target: NYAP1
Organism: Homo sapiens
Identifier: Q6ZVC0
Protein name: Neuronal tyrosine-phosphorylated phosphoinositide-3-kinase adapter 1

Regulation collected from pathway and interaction resources:
- AR (Androgen receptor) regulates transcription of NYAP1 [HTRIdb; PMID 20610535]

Intercellular roles and location: intracellular